ALG12: pathway-derived functional interactions
Reactome functional interaction network. Organism: Homo sapiens.

ALG12 is acted on by [activation] MPDU1.